One subsystem of iCstr1197FB23 (BioModels MODEL2304270003), a genome-scale metabolic model of Corynebacterium striatum: 468 reactions and 400 genes (part 1 of 3).

reaction | equation | compartment | EC | gene rule | PMID
3-(3-hydroxy-phenyl)propionate hydroxylase | 3-(3-hydroxy-phenyl)propionate + H+ + Nicotinamide adenine dinucleotide - reduced + O2 -> 3-(2,3-Dihydroxyphenyl)propanoate + H2O + Nicotinamide adenine dinucleotide | default | 1.14.13.127 | I6J27_03445 | -
2,3-dihydroxypheylpropionate 1,2-dioxygenase | 3-(2,3-Dihydroxyphenyl)propanoate + O2 -> H+ + 2-Hydroxy-6-oxonona-2,4-diene-1,9-dioate | default | 1.13.11.16 | - | -
3-oxoadipyl-CoA thiolase | Coenzyme A + 3-Oxoadipyl-CoA -> Acetyl-CoA + Succinyl-CoA | default | 2.3.1.16, 2.3.1.174 | I6J27_03700 | -
Acetyl-CoA C-acetyltransferase | 2 Acetyl-CoA <-> Acetoacetyl-CoA + Coenzyme A | default | 2.3.1.9 | I6J27_13075 or I6J27_03700 | -
3-hydroxyacyl-CoA dehydrogenase (acetoacetyl-CoA) | Acetoacetyl-CoA + H+ + Nicotinamide adenine dinucleotide - reduced <-> (S)-3-Hydroxybutanoyl-CoA + Nicotinamide adenine dinucleotide | default | 1.1.1.35 | I6J27_03690 | -
3-hydroxyacyl-CoA dehydratase (3-hydroxybutanoyl-CoA) | (S)-3-Hydroxybutanoyl-CoA <-> Crotonoyl-CoA + H2O | default | 4.2.1.150, 4.2.1.17, 4.2.1.55 | I6J27_03695 or I6J27_03705 | -
3-hydroxyacyl-CoA dehydrogenase (acetoacetyl-CoA) | (S)-3-Hydroxybutanoyl-CoA + Nicotinamide adenine dinucleotide -> Acetoacetyl-CoA + H+ + Nicotinamide adenine dinucleotide - reduced | default | 1.1.1.35 | I6J27_03690 | -
3-oxoacid CoA-transferase (Succinyl-CoA: acetoacetate) | Acetoacetate + Succinyl-CoA <-> Acetoacetyl-CoA + Succinate | default | 2.8.3.5 | - | -
Methylisocitrate lyase | Methylisocitrate <-> Pyruvate + Succinate | default | 4.1.3.30 | I6J27_13320 | -
2-aceto-2-hydroxybutanoate synthase | 2-Oxobutanoate + H+ + Pyruvate -> (S)-2-Aceto-2-hydroxybutanoate + CO2 | default | 2.2.1.6 | I6J27_10370 or I6J27_10375 or I6J27_12730 | -
Acetolactate synthase | H+ + 2 Pyruvate -> (S)-2-Acetolactate + CO2 | default | 2.2.1.6 | I6J27_12730 or (I6J27_10370 and I6J27_10375) | -
Ketol-acid reductoisomerase (2,3-dihydroxy-3-methylbutanoate) | (R)-2,3-Dihydroxy-3-methylbutanoate + Nicotinamide adenine dinucleotide phosphate <-> (S)-2-Acetolactate + H+ + Nicotinamide adenine dinucleotide phosphate - reduced | default | 1.1.1.383, 1.1.1.86 | I6J27_10365 | -
D-alanine transaminase | 2-Oxoglutarate + D-Alanine <-> D-Glutamate + Pyruvate | default | 2.6.1.21 | I6J27_00350 | -
Glutamate racemase | D-Glutamate <-> L-Glutamate | default | 5.1.1.3 | I6J27_05590 | -
2 aminoadipate transaminase | 2 Oxoadipate + L-Glutamate <-> L 2 Aminoadipate + 2-Oxoglutarate | default | 2.6.1.39 | I6J27_02120 | -
4-aminobutyrate transaminase | 4-Aminobutanoate + 2-Oxoglutarate -> L-Glutamate + Succinic semialdehyde | default | 2.6.1.19 | I6J27_12780 | -
N-acetylglutamate synthase | Acetyl-CoA + L-Glutamate -> N-Acetyl-L-glutamate + Coenzyme A + H+ | default | 2.3.1.1 | - | -
Acetylglutamate kinase | N-Acetyl-L-glutamate + ATP -> N-Acetyl-L-glutamyl 5-phosphate + ADP | default | 2.7.2.8 | I6J27_09130 | -
N-acetyl-g-glutamyl-phosphate reductase | N-Acetyl-L-glutamate 5-semialdehyde + Nicotinamide adenine dinucleotide phosphate + Phosphate <-> N-Acetyl-L-glutamyl 5-phosphate + H+ + Nicotinamide adenine dinucleotide phosphate - reduced | default | 1.2.1.38 | I6J27_09120 | -
Ornithine transacetylase | N2-Acetyl-L-ornithine + L-Glutamate <-> N-Acetyl-L-glutamate + L-Ornithine | default | 2.3.1.35 | I6J27_09125 | -
Ornithine carbamoyltransferase | Carbamoyl phosphate + L-Ornithine <-> L-Citrulline + H+ + Phosphate | default | 2.1.3.3 | I6J27_09140 | -
Argininosuccinate synthase | L-Aspartate + ATP + L-Citrulline -> AMP + N(omega)-(L-Arginino)succinate + H+ + Diphosphate | default | 6.3.4.5 | I6J27_09150 | -
Argininosuccinate lyase | N(omega)-(L-Arginino)succinate <-> L-Arginine + Fumarate | default | 4.3.2.1 | I6J27_09155 | -
Arginine deiminase | L-Arginine + H2O -> L-Citrulline + Ammonium | default | 3.5.3.6 | I6J27_12895 | -
Arginase | L-Arginine + H2O -> L-Ornithine + Urea | default | 3.5.3.1 | - | -
Ornithine cyclodeaminase | L-Ornithine <-> Ammonium + L-Proline | default | 4.3.1.12 | I6J27_12810 | -
Proline dehydrogenase | Flavin adenine dinucleotide oxidized + L-Proline -> 1-Pyrroline-5-carboxylate + Flavin adenine dinucleotide reduced + 3 H+ | default | 1.5.-.-, 1.5.99.8 | I6J27_04540 | -
1-pyrroline-5-carboxylate dehydrogenase | 1-Pyrroline-5-carboxylate + 2 H2O + Nicotinamide adenine dinucleotide -> L-Glutamate + H+ + Nicotinamide adenine dinucleotide - reduced | default | 1.2.1.88, 1.5.1.12 | I6J27_04540 | -
Acetylornithine transaminase | N2-Acetyl-L-ornithine + 2-Oxoglutarate <-> N-Acetyl-L-glutamate 5-semialdehyde + L-Glutamate | default | 2.6.1.11 | I6J27_09135 | -
L-alanine transaminase | 2-Oxoglutarate + L-Alanine <-> L-Glutamate + Pyruvate | default | 2.6.1.2 | I6J27_11120 or I6J27_04475 | -
5-aminopentanoate:2-oxoglutarate aminotransferase | 5-Aminopentanoate + 2-Oxoglutarate <-> L-Glutamate + 5-Oxopentanoate | default | 2.6.1.48 | - | -
Aspartate transaminase | 2-Oxoglutarate + L-Aspartate <-> L-Glutamate + Oxaloacetate | default | 2.6.1.1 | I6J27_12850 or I6J27_04475 | -
Dihydrofolate synthase | ATP + Dihydropteroate + L-Glutamate -> ADP + 7,8-Dihydrofolate + H+ + Phosphate | default | 6.3.2.12, 6.3.2.17 | I6J27_06220 | -
Dihydrofolate reductase | 7,8-Dihydrofolate + H+ + Nicotinamide adenine dinucleotide phosphate - reduced <-> Nicotinamide adenine dinucleotide phosphate + 5,6,7,8-Tetrahydrofolate | default | 1.5.1.3 | - | -
Phosphoribosylaminoimidazolecarboxamide formyltransferase | 10-Formyltetrahydrofolate + 5-Amino-1-(5-Phospho-D-ribosyl)imidazole-4-carboxamide <-> 5-Formamido-1-(5-phospho-D-ribosyl)imidazole-4-carboxamide + 5,6,7,8-Tetrahydrofolate | default | 2.1.2.3 | I6J27_11960 | -
IMP cyclohydrolase | H2O + IMP <-> 5-Formamido-1-(5-phospho-D-ribosyl)imidazole-4-carboxamide | default | 2.1.2.3, 3.5.4.10 | I6J27_11960 | -
Formate-tetrahydrofolate ligase | ATP + Formate + 5,6,7,8-Tetrahydrofolate -> 10-Formyltetrahydrofolate + ADP + Phosphate | default | 6.3.4.3 | I6J27_09580 | -
Phosphoribosylglycinamide formyltransferase | 10-Formyltetrahydrofolate + N1-(5-Phospho-D-ribosyl)glycinamide <-> N2-Formyl-N1-(5-phospho-D-ribosyl)glycinamide + H+ + 5,6,7,8-Tetrahydrofolate | default | 2.1.2.2 | I6J27_11965 or I6J27_04695 | -
Glycine cleavage complex | S Aminomethyldihydrolipoylprotein CH6NS2X + 5,6,7,8-Tetrahydrofolate -> Dihydrolipolprotein H2S2X + 5,10-Methylenetetrahydrofolate + Ammonium | default | 2.1.2.10 | I6J27_07140 or (I6J27_07135 and I6J27_07140) | -
Glycine hydroxymethyltransferase, reversible | L-Serine + 5,6,7,8-Tetrahydrofolate <-> Glycine + H2O + 5,10-Methylenetetrahydrofolate | default | 2.1.2.1 | I6J27_11415 | -
Glycine-cleavage complex | Glycine + H+ + Lipoylprotein S2X -> S Aminomethyldihydrolipoylprotein CH6NS2X + CO2 | default | 1.4.4.2 | I6J27_07140 or I6J27_07145 | -
Glycine Cleavage System | Glycine + Nicotinamide adenine dinucleotide + 5,6,7,8-Tetrahydrofolate -> CO2 + 5,10-Methylenetetrahydrofolate + Nicotinamide adenine dinucleotide - reduced + Ammonium | default | 1.4.4.2, 1.8.1.4, 2.1.2.10 | I6J27_07135 or I6J27_07140 or I6J27_07145 or (I6J27_07135 and I6J27_07145) | -
Glycine cleavage system, cytosol | CO2 + 5,10-Methylenetetrahydrofolate + Nicotinamide adenine dinucleotide - reduced + Ammonium -> Glycine + Nicotinamide adenine dinucleotide + 5,6,7,8-Tetrahydrofolate | default | 1.4.4.2, 1.8.1.4, 2.1.2.10 | I6J27_07140 | -
Phosphoribosylglycinamide synthase | ATP + Glycine + 5-Phospho-beta-D-ribosylamine <-> ADP + N1-(5-Phospho-D-ribosyl)glycinamide + H+ + Phosphate | default | 6.3.4.13 | I6J27_05180 | -
GAR transformylase-T | ATP + Formate + N1-(5-Phospho-D-ribosyl)glycinamide -> ADP + N2-Formyl-N1-(5-phospho-D-ribosyl)glycinamide + H+ + Phosphate | default | 2.1.2.- | I6J27_04695 | -
3-methyl-2-oxobutanoate hydroxymethyltransferase | 3-Methyl-2-oxobutanoate + H2O + 5,10-Methylenetetrahydrofolate -> 2-Dehydropantoate + 5,6,7,8-Tetrahydrofolate | default | 2.1.2.11 | I6J27_06210 | -
2-dehydropantoate 2-reductase | 2-Dehydropantoate + H+ + Nicotinamide adenine dinucleotide phosphate - reduced -> Nicotinamide adenine dinucleotide phosphate + (R)-Pantoate | default | 1.1.1.169 | I6J27_04975 | -
Pantothenate synthase | Beta-Alanine + ATP + (R)-Pantoate -> AMP + H+ + (R)-Pantothenate + Diphosphate | default | 6.3.2.1 | I6J27_04970 or I6J27_06205 | -
Pantothenate kinase | ATP + (R)-Pantothenate -> D-4'-Phosphopantothenate + ADP + H+ | default | 2.7.1.33 | I6J27_11420 | -
4'-Phosphopantothenate:L-cysteine ligase | D-4'-Phosphopantothenate + ATP + L-Cysteine -> N-((R)-4-Phosphopantothenoyl)-L-cysteine + AMP + H+ + Diphosphate | default | 6.3.2.5 | I6J27_09940 | -
Phosphopantothenoylcysteine decarboxylase | N-((R)-4-Phosphopantothenoyl)-L-cysteine + H+ -> CO2 + Pantetheine 4'-phosphate | default | 4.1.1.36 | I6J27_09940 | -
Pantetheine-phosphate adenylyltransferase | ATP + H+ + Pantetheine 4'-phosphate -> Dephospho-CoA + Diphosphate | default | 2.7.7.3 | I6J27_10020 | -
Dephospho-CoA kinase | ATP + Dephospho-CoA -> ADP + Coenzyme A + H+ | default | 2.7.1.24 | I6J27_09035 | -
ATP:pantetheine 4-phosphotransferase | ATP + Pantetheine <-> ADP + H+ + Pantetheine 4'-phosphate | default | 2.7.1.33, 2.7.1.34 | I6J27_11420 | -
Methylenetetrahydrofolate dehydrogenase (NADP) | 5,10-Methylenetetrahydrofolate + Nicotinamide adenine dinucleotide phosphate <-> 5,10-Methenyltetrahydrofolate + Nicotinamide adenine dinucleotide phosphate - reduced | default | 1.5.1.5 | I6J27_13590 | -
Methenyltetrahydrofolate cyclohydrolase | H2O + 5,10-Methenyltetrahydrofolate <-> 10-Formyltetrahydrofolate + H+ | default | 1.5.1.15, 3.5.4.9 | I6J27_09580 or I6J27_13590 | -
5,10-methylenetetrahydrofolate reductase (NADH) | H+ + 5,10-Methylenetetrahydrofolate + Nicotinamide adenine dinucleotide - reduced -> 5-Methyltetrahydrofolate + Nicotinamide adenine dinucleotide | default | 1.5.1.20 | I6J27_03140 | -
Methionine synthase | 5-Methyltetrahydrofolate + L-Homocysteine -> L-Methionine + 5,6,7,8-Tetrahydrofolate | default | 2.1.1.13 | I6J27_03135 | -
Methionine adenosyltransferase | ATP + H2O + L-Methionine -> S-Adenosyl-L-methionine + Phosphate + Diphosphate | default | 2.5.1.6 | I6J27_09935 | -
Adenosylmethionine-8-amino-7-oxononanoate transaminase | 8-Amino-7-oxononanoate + S-Adenosyl-L-methionine <-> S-Adenosyl-4-methylthio-2-oxobutanoate + 7,8-Diaminononanoate | default | 2.6.1.62 | I6J27_02875 | -
Dethiobiotin synthase | ATP + CO2 + 7,8-Diaminononanoate -> ADP + Dethiobiotin + 3 H+ + Phosphate | default | 6.3.3.3 | I6J27_02880 | -
Oxygen Independent coproporphyrinogen-III oxidase | 2 S-Adenosyl-L-methionine + Coproporphyrinogen III -> 2 CO2 + 2 5'-Deoxyadenosine + 2 L-Methionine + Protoporphyrinogen IX | default | 1.3.98.3, 1.3.99.22 | I6J27_06610 | -
Homocysteine S-methyltransferase | S-Adenosyl-L-methionine + L-Homocysteine -> S-Adenosyl-L-homocysteine + H+ + L-Methionine | default | 2.1.1.10 | I6J27_07325 or I6J27_13070 | -
S-adenosylhomocysteine nucleosidase | S-Adenosyl-L-homocysteine + H2O -> Adenine + S-Ribosyl-L-homocysteine | default | 3.2.2.9 | I6J27_04530 | -
Adenine phosphoribosyltransferase | Adenine + 5-Phospho-alpha-D-ribose 1-diphosphate -> AMP + Diphosphate | default | 2.4.2.7, 2.4.2.8 | I6J27_08800 | -
S-ribosylhomocysteine cleavage enzyme | S-Ribosyl-L-homocysteine -> 4,5-dihydroxy-2,3-pentanedione + L-Homocysteine | default | 4.4.1.21 | I6J27_01175 | -
5 methyltetrahydropteroyltriglutamate homocysteine S methyltransferase | L-Homocysteine + 5 Methyltetrahydropteroyltri L glutamate C25H36N8O12 -> Tetrahydropteroyltri L glutamate C24H34N8O12 + L-Methionine | default | 2.1.1.14 | I6J27_03135 | -
O succinylhomoserine lyase  H2S | Hydrogen sulfide + O-Succinyl-L-homoserine <-> L-Homocysteine + Succinate | default | 2.5.1.-, 2.5.1.48 | - | -
Succinyl-CoA:acetate CoA transferase | Acetate + Succinyl-CoA <-> Acetyl-CoA + Succinate | default | 2.8.3.18 | I6J27_05325 | -
Acetyl-CoA carboxylase | Acetyl-CoA + ATP + Bicarbonate -> ADP + H+ + Malonyl CoA + Phosphate | default | 6.4.1.2 | I6J27_13050 or I6J27_13290 | -
Malonyl-CoA Decarboxylase cytoplasmic | H+ + Malonyl CoA -> Acetyl-CoA + CO2 | default | 4.1.1.9 | I6J27_13245 and I6J27_13290 and I6J27_04275 | -
Citrate synthase | Acetyl-CoA + H2O + Oxaloacetate -> Citrate + Coenzyme A + H+ | default | 2.3.3.1, 2.3.3.16, 2.3.3.3 | I6J27_12170 | -
Aconitate hydratase | Citrate <-> Isocitrate | default | 4.2.1.3 | I6J27_09695 | -
Isocitrate dehydrogenase (NADP) | Isocitrate + Nicotinamide adenine dinucleotide phosphate <-> 2-Oxoglutarate + CO2 + Nicotinamide adenine dinucleotide phosphate - reduced | default | 1.1.1.42 | I6J27_13485 or I6J27_13450 | -
Cysteine transaminase | 2-Oxoglutarate + L-Cysteine -> L-Glutamate + Mercaptopyruvate | default | 2.6.1.1, 2.6.1.3 | I6J27_12850 | -
Glutamine synthetase | ATP + L-Glutamate + Ammonium -> ADP + L-Glutamine + H+ + Phosphate | default | 6.3.1.2 | I6J27_07110 or I6J27_06985 | -
Anthranilate synthase | Chorismate + L-Glutamine -> Anthranilate + L-Glutamate + H+ + Pyruvate | default | 4.1.3.27 | I6J27_03430 or (I6J27_03425 and I6J27_03435) or (I6J27_03430 and I6J27_03435) | -
Anthranilate phosphoribosyltransferase | Anthranilate + 5-Phospho-alpha-D-ribose 1-diphosphate -> Diphosphate + N-(5-Phospho-D-ribosyl)anthranilate | default | 2.4.2.18 | I6J27_03425 or I6J27_03430 | -
Phosphoribosylanthranilate isomerase (irreversible) | N-(5-Phospho-D-ribosyl)anthranilate -> 1-(2-Carboxyphenylamino)-1-deoxy-D-ribulose 5-phosphate | default | 5.3.1.24 | I6J27_07590 or I6J27_03420 | -
Indole-3-glycerol-phosphate synthase | 1-(2-Carboxyphenylamino)-1-deoxy-D-ribulose 5-phosphate + H+ -> C'-(3-Indolyl)-glycerol 3-phosphate + CO2 + H2O | default | 4.1.1.48 | I6J27_07615 or I6J27_03420 or I6J27_03430 | -
Tryptophan synthase (indoleglycerol phosphate) | C'-(3-Indolyl)-glycerol 3-phosphate + L-Serine -> Glyceraldehyde 3-phosphate + H2O + L-Tryptophan | default | 4.2.1.20 | I6J27_03415 or (I6J27_03410 and I6J27_03415) | -
1-deoxy-D-xylulose 5-phosphate synthase | Glyceraldehyde 3-phosphate + H+ + Pyruvate -> CO2 + 1-deoxy-D-xylulose 5-phosphate | default | 2.2.1.7 | I6J27_08630 | -
1-deoxy-D-xylulose reductoisomerase | 1-deoxy-D-xylulose 5-phosphate + H+ + Nicotinamide adenine dinucleotide phosphate - reduced -> 2-C-methyl-D-erythritol 4-phosphate + Nicotinamide adenine dinucleotide phosphate | default | 1.1.1.267 | I6J27_07925 | -
2-C-methyl-D-erythritol 4-phosphate cytidylyltransferase | 2-C-methyl-D-erythritol 4-phosphate + CTP + H+ -> 4-(cytidine 5'-diphospho)-2-C-methyl-D-erythritol + Diphosphate | default | 2.7.7.60 | I6J27_05055 | -
4-(cytidine 5'-diphospho)-2-C-methyl-D-erythritol kinase | 4-(cytidine 5'-diphospho)-2-C-methyl-D-erythritol + ATP -> 2-phospho-4-(cytidine 5'-diphospho)-2-C-methyl-D-erythritol + ADP + H+ | default | 2.7.1.148 | I6J27_11745 | -
2-C-methyl-D-erythritol 2,4-cyclodiphosphate synthase | 2-phospho-4-(cytidine 5'-diphospho)-2-C-methyl-D-erythritol -> 2-C-methyl-D-erythritol 2,4-cyclodiphosphate + CMP | default | 4.6.1.12 | I6J27_05060 | -
Fructose-bisphosphate aldolase | D-Fructose 1,6-bisphosphate <-> Dihydroxyacetone phosphate + Glyceraldehyde 3-phosphate | default | 4.1.2.13 | I6J27_04665 | -
Methylglyoxal synthase | Dihydroxyacetone phosphate -> Methylglyoxal + Phosphate | default | 4.2.3.3 | none (spontaneous) | -
Aldose reductase (methylglyoxal) | H+ + Methylglyoxal + Nicotinamide adenine dinucleotide phosphate - reduced -> Acetol cytosol + Nicotinamide adenine dinucleotide phosphate | default | 1.1.1.- | I6J27_06015 | -
L-Lactaldehyde:NADP+ 1-oxidoreductase | H+ + Methylglyoxal + Nicotinamide adenine dinucleotide phosphate - reduced -> L-Lactaldehyde + Nicotinamide adenine dinucleotide phosphate | default | 1.1.1.283, 1.2.1.49 | - | -
Lactaldehyde dehydrogenase | H2O + L-Lactaldehyde + Nicotinamide adenine dinucleotide -> 2 H+ + L-Lactate + Nicotinamide adenine dinucleotide - reduced | default | 1.2.1.22 | I6J27_04585 | -
L-lactate dehydrogenase | L-Lactate + Nicotinamide adenine dinucleotide <-> H+ + Nicotinamide adenine dinucleotide - reduced + Pyruvate | default | 1.1.1.27 | I6J27_04060 | -
L Arginine pyruvate transaminase | L-Arginine + Pyruvate <-> 2-Oxoarginine + L-Alanine | default | 2.6.1.84 | - | -
Alanine racemase | L-Alanine <-> D-Alanine | default | 5.1.1.1 | I6J27_07390 or I6J27_00015 | -
D-alanine-D-alanine ligase (reversible) | 2 D-Alanine + ATP <-> ADP + D-Alanyl-D-alanine + H+ + Phosphate | default | 6.3.2.4 | I6J27_07375 or I6J27_10060 | -
8-amino-7-oxononanoate synthase | L-Alanine + H+ + Pimeloyl-CoA <-> 8-Amino-7-oxononanoate + CO2 + Coenzyme A | default | 2.3.1.47 | I6J27_08425 | -
UDP-N-acetylmuramoyl-L-alanine synthetase | L-Alanine + ATP + UDP-N-acetylmuramate -> ADP + H+ + Phosphate + UDP-N-acetylmuramoyl-L-alanine | default | 6.3.2.8 | I6J27_07370 | -
UDP-N-acetylmuramoyl-L-alanyl-D-glutamate synthetase | ATP + D-Glutamate + UDP-N-acetylmuramoyl-L-alanine -> ADP + H+ + Phosphate + UDP-N-acetylmuramoyl-L-alanyl-D-glutamate | default | 6.3.2.9 | I6J27_07355 | -
Valine-pyruvate aminotransferase | 3-Methyl-2-oxobutanoate + L-Alanine <-> Pyruvate + L-Valine | default | 2.6.1.66 | I6J27_13525 | -
Pyruvate carboxylase | ATP + Bicarbonate + Pyruvate -> ADP + H+ + Oxaloacetate + Phosphate | default | 6.4.1.1 | I6J27_13300 | -
2-methylcitrate synthase | H2O + Oxaloacetate + Propanoyl-CoA -> 2-Methylcitrate + Coenzyme A + H+ | default | 2.3.3.5 | I6J27_13315 | -
2-methylcitrate dehydratase | 2-Methylcitrate -> Cis-2-Methylaconitate + H2O | default | 4.2.1.79 | I6J27_13325 | -
2-methylisocitrate dehydratase | Cis-2-Methylaconitate + H2O <-> Methylisocitrate | default | 4.2.1.99 | I6J27_09695 | -
Malate dehydrogenase | L-Malate + Nicotinamide adenine dinucleotide <-> H+ + Nicotinamide adenine dinucleotide - reduced + Oxaloacetate | default | 1.1.1.299, 1.1.1.37 | I6J27_06200 or I6J27_06525 | -
Phosphoenolpyruvate carboxykinase (GTP) | GTP + Oxaloacetate -> CO2 + GDP + Phosphoenolpyruvate | default | 4.1.1.32 | I6J27_04355 | -
3-deoxy-D-arabino-heptulosonate 7-phosphate synthetase | D-Erythrose 4-phosphate + H2O + Phosphoenolpyruvate -> 2-Dehydro-3-deoxy-D-arabino-heptonate 7-phosphate + Phosphate | default | 2.5.1.54 | I6J27_07275 | -
3-dehydroquinate synthase | 2-Dehydro-3-deoxy-D-arabino-heptonate 7-phosphate -> 3-Dehydroquinate + Phosphate | default | 4.2.3.4 | I6J27_08965 | -
3-dehydroquinate dehydratase, irreversible | 3-Dehydroquinate -> 3-Dehydroshikimate + H2O | default | 4.2.1.10 | I6J27_04635 or I6J27_08970 | -
Shikimate dehydrogenase | 3-Dehydroshikimate + H+ + Nicotinamide adenine dinucleotide phosphate - reduced <-> Nicotinamide adenine dinucleotide phosphate + Shikimate | default | 1.1.1.25, 1.1.1.282 | I6J27_08945 | -
Shikimate kinase | ATP + Shikimate -> ADP + H+ + Shikimate 5-phosphate | default | 2.7.1.71 | I6J27_08960 | -
3-phosphoshikimate 1-carboxyvinyltransferase | Phosphoenolpyruvate + Shikimate 5-phosphate <-> 5-O-(1-Carboxyvinyl)-3-phosphoshikimate + Phosphate | default | 2.5.1.19 | I6J27_12560 | -
Chorismate synthase | 5-O-(1-Carboxyvinyl)-3-phosphoshikimate -> Chorismate + Phosphate | default | 4.2.3.5 | I6J27_08955 | -
Chorismate mutase | Chorismate -> Prephenate | default | 5.4.99.5 | I6J27_12010 | -
Prephenate dehydrogenase | Nicotinamide adenine dinucleotide + Prephenate -> 3-(4-Hydroxyphenyl)pyruvate + CO2 + Nicotinamide adenine dinucleotide - reduced | default | 1.3.1.12 | I6J27_02260 | -
Tyrosine transaminase | 2-Oxoglutarate + L-Tyrosine <-> 3-(4-Hydroxyphenyl)pyruvate + L-Glutamate | default | 2.6.1.1, 2.6.1.5, 2.6.1.57, 2.6.1.9 | I6J27_12850 or I6J27_13525 or I6J27_04475 | -
Glutamate 5-kinase | ATP + L-Glutamate -> ADP + L-Glutamate 5-phosphate | default | 2.7.2.11 | I6J27_06300 | -
Glutamate-5-semialdehyde dehydrogenase | L-Glutamate 5-phosphate + H+ + Nicotinamide adenine dinucleotide phosphate - reduced -> L-Glutamate 5-semialdehyde + Nicotinamide adenine dinucleotide phosphate + Phosphate | default | 1.2.1.41 | I6J27_06350 | -
PUTA3 | L-Glutamate 5-semialdehyde + H2O + Nicotinamide adenine dinucleotide -> L-Glutamate + 2 H+ + Nicotinamide adenine dinucleotide - reduced | default | 1.2.1.88, 1.5.1.12 | I6J27_04540 | -
Glutamate dehydrogenase (NADP) | L-Glutamate + H2O + Nicotinamide adenine dinucleotide phosphate <-> 2-Oxoglutarate + H+ + Nicotinamide adenine dinucleotide phosphate - reduced + Ammonium | default | 1.4.1.13, 1.4.1.3, 1.4.1.4 | I6J27_07655 | -
Isoleucine transaminase | 2-Oxoglutarate + L-Isoleucine <-> (S)-3-Methyl-2-oxopentanoate + L-Glutamate | default | 2.6.1.42 | I6J27_07170 | -
Glutamyl-tRNA synthetase | ATP + L-Glutamate + TRNA (Glu) -> AMP + L-Glutamyl-tRNA(Glu) + Diphosphate | default | 6.1.1.17, 6.1.1.24 | I6J27_10200 or I6J27_02170 | -
Glutamyl-tRNA reductase | L-Glutamyl-tRNA(Glu) + H+ + Nicotinamide adenine dinucleotide phosphate - reduced -> L-Glutamate 1-semialdehyde + Nicotinamide adenine dinucleotide phosphate + TRNA (Glu) | default | 1.2.1.70 | I6J27_00950 | -
Glutamate-1-semialdehyde aminotransferase | L-Glutamate 1-semialdehyde <-> 5-Amino-4-oxopentanoate | default | 5.4.3.8 | I6J27_00865 | -
Porphobilinogen synthase | 2 5-Amino-4-oxopentanoate -> 2 H2O + H+ + Porphobilinogen | default | 4.2.1.24 | I6J27_00935 | -
Hydroxymethylbilane synthase | H2O + 4 Porphobilinogen -> Hydroxymethylbilane + 4 Ammonium | default | 2.5.1.61, 4.3.1.8 | I6J27_00945 | -
Uroporphyrinogen-III synthase | Hydroxymethylbilane -> H2O + Uroporphyrinogen III | default | 4.2.1.75 | I6J27_00940 | -
Uroporphyrinogen methyltransferase | 2 S-Adenosyl-L-methionine + Uroporphyrinogen III -> 2 S-Adenosyl-L-homocysteine + Dihydrosirohydrochlorin + H+ | default | 2.1.1.107 | I6J27_12650 | -
Sirohydrochlorin dehydrogenase (NAD) | Dihydrosirohydrochlorin + Nicotinamide adenine dinucleotide -> 2 H+ + Nicotinamide adenine dinucleotide - reduced + Sirohydrochlorin | default | 1.3.1.76 | I6J27_12650 | -
Sirohydrochlorin ferrochelatase | Fe2+ + Sirohydrochlorin -> 2 H+ + Siroheme C42H36FeN4O16 | default | 4.99.1.4 | I6J27_12650 or I6J27_12660 | -
Uroporphyrinogen decarboxylase (uroporphyrinogen III) | 4 H+ + Uroporphyrinogen III -> 4 CO2 + Coproporphyrinogen III | default | 4.1.1.37 | I6J27_00920 | -
Coproporphyrinogen oxidase (O2 required) | Coproporphyrinogen III + 2 H+ + O2 -> 2 CO2 + 2 H2O + Protoporphyrinogen IX | default | 1.3.3.3 | I6J27_06610 | -
Histidinol-phosphate transaminase | L-Glutamate + 3-(Imidazol-4-yl)-2-oxopropyl phosphate -> 2-Oxoglutarate + L-Histidinol phosphate | default | 2.6.1.9 | I6J27_07565 or I6J27_02415 | -
Leucine transaminase | 2-Oxoglutarate + L-Leucine <-> 4-Methyl-2-oxopentanoate + L-Glutamate | default | 2.6.1.42, 2.6.1.6, 2.6.1.67 | I6J27_07170 | -
Phenylalanine transaminase | 2-Oxoglutarate + L-Phenylalanine <-> L-Glutamate + Phenylpyruvate | default | 2.6.1.1, 2.6.1.5, 2.6.1.57, 2.6.1.9 | I6J27_12850 or I6J27_13525 or I6J27_04475 | -
Phosphoserine transaminase | 3-Phosphohydroxypyruvate + L-Glutamate -> 2-Oxoglutarate + O-Phospho-L-serine | default | 2.6.1.52 | I6J27_12175 | -
Succinyldiaminopimelate transaminase | 2-Oxoglutarate + N-Succinyl-LL-2,6-diaminoheptanedioate <-> L-Glutamate + N-Succinyl-2-L-amino-6-oxoheptanedioate | default | 2.6.1.17 | I6J27_09135 or I6J27_11120 or I6J27_12245 | -
Tryptophan transaminase | 2-Oxoglutarate + L-Tryptophan <-> L-Glutamate + Indolepyruvate | default | 2.6.1.27 | I6J27_12850 | -
Valine transaminase | 2-Oxoglutarate + L-Valine <-> 3-Methyl-2-oxobutanoate + L-Glutamate | default | 2.6.1.42, 2.6.1.6 | I6J27_07170 | -
2-isopropylmalate synthase | 3-Methyl-2-oxobutanoate + Acetyl-CoA + H2O -> 3-Carboxy-3-hydroxy-4-methylpentanoate + Coenzyme A + H+ | default | 2.3.3.13 | I6J27_02070 | -
2-isopropylmalate hydratase | 2-Isopropylmaleate + H2O <-> 3-Carboxy-3-hydroxy-4-methylpentanoate | default | 4.2.1.33 | I6J27_10080 and I6J27_10085 | -
Indole 3 pyruvate decarboxylase | H+ + Indolepyruvate <-> CO2 + Indole 3 acetaldehyde | default | 4.1.1.43, 4.1.1.74 | I6J27_02410 or I6J27_06400 | -
Aldehyde dehydrogenase (indole-3-acetaldehyde, NAD) | H2O + Indole 3 acetaldehyde + Nicotinamide adenine dinucleotide -> 2 H+ + Indole 3 acetate + Nicotinamide adenine dinucleotide - reduced | default | 1.2.1.3 | I6J27_03500 or I6J27_04585 | -
2-succinyl-5-enolpyruvyl-6-hydroxy-3-cyclohexene-1-carboxylate synthase | 2-Oxoglutarate + H+ + Isochorismate -> 2-succinyl-5-enolpyruvyl-6-hydroxy-3-cyclohexene-1-carboxylate + CO2 | default | 2.2.1.9 | I6J27_00730 | -
2-succinyl-6-hydroxy-2,4-cyclohexadiene 1-carboxylate synthase | 2-succinyl-5-enolpyruvyl-6-hydroxy-3-cyclohexene-1-carboxylate -> 2-Succinyl-6-hydroxy-2,4-cyclohexadiene-1-carboxylate + Pyruvate | default | 4.2.99.20 | I6J27_00730 | -
O-succinylbenzoate-CoA synthase | 2-Succinyl-6-hydroxy-2,4-cyclohexadiene-1-carboxylate -> H2O + O-Succinylbenzoate | default | 4.2.1.113 | - | -
O-succinylbenzoate-CoA ligase | ATP + Coenzyme A + O-Succinylbenzoate -> AMP + Diphosphate + O-Succinylbenzoyl-CoA | default | 6.2.1.26 | I6J27_00745 and I6J27_00790 | -
Pyruvate dehydrogenase | Coenzyme A + Nicotinamide adenine dinucleotide + Pyruvate -> Acetyl-CoA + CO2 + Nicotinamide adenine dinucleotide - reduced | default | 1.2.1.51, 1.2.4.1, 1.8.1.4, 2.3.1.12 | (I6J27_07155 and I6J27_06910) or (I6J27_07155 and I6J27_01255 and I6J27_06910) | -
Homoserine O trans acetylase | Acetyl-CoA + L-Homoserine -> O Acetyl L homoserine + Coenzyme A | default | 2.3.1.31 | I6J27_13580 | -
O acetylhomoserine  thiol  lyase | O Acetyl L homoserine + Hydrogen sulfide -> Acetate + L-Homocysteine | default | 2.5.1.49 | I6J27_13575 | -
Acetate kinase | Acetate + ATP <-> Acetyl phosphate + ADP | default | 2.7.2.1, 2.7.2.15 | I6J27_04720 | -
Acylphosphatase (2) | Acetyl phosphate + H2O -> Acetate + H+ + Phosphate | default | 3.6.1.7 | I6J27_07690 | -
Phosphotransacetylase | Acetyl-CoA + Phosphate <-> Acetyl phosphate + Coenzyme A | default | 2.3.1.8 | I6J27_04715 | -
Putrescine acetyltransferase | Acetyl-CoA + Putrescine -> N Acetylputrescine + Coenzyme A + H+ | default | 2.3.1.57 | - | -
N acetylputrescine oxygen oxireductase  deaminating | N Acetylputrescine + H2O + O2 -> Hydrogen peroxide + N4 Acetylaminobutanal + Ammonium | default | 1.4.3.4 | I6J27_12750 | -
N4 AcetylaminobutanalNAD oxidoreductase | H2O + N4 Acetylaminobutanal + Nicotinamide adenine dinucleotide -> 4 Acetamidobutanoate + 2 H+ + Nicotinamide adenine dinucleotide - reduced | default | 1.2.1.3 | I6J27_03500 or I6J27_04585 | -

Subsystem: Metabolic pathways